Candidate Homo sapiens genes, from OCR of the figure and alias matching: ATF6, ELF2, EIF2A, ATF4

Caption: There are several potential avenues through which ER function is linked to inflammatory signaling. In response to ER stress, the three branches of the unfolded protein response (UPR) are activated. In the first branch, PERK-mediated attenuation of translation results in release of NF-κB from its inhibitor IκB. NF-κB moves to the nucleus and switches on expression of a variety of different genes involved in inflammatory pathways, such as those encoding the cytokines IL-1 and TNF-α. In the second branch of the UPR, activated IRE1α recruits tumor necrosis factor-α (TNF-α)-receptor-associated factor 2 (TRAF2), and this complex interacts with JNK and IκB kinase (IKK) and activates them. These inflammatory kinases then phosphorylate and activate downstream mediators of inflammation. The third branch of the UPR, the ATF6 pathway, also activates NF-κB. There is also crosstalk between the three branches. For example, spliced X-box binding protein 1 (XBP1s), as well as ATF4, induce production of the inflammatory cytokines IL-8, IL-6, and monocyte chemoattractant protein 1 (MCP1) by human endothelial cells. XBP1s has also been implicated in production of IFN-β when ER stress is combined with activation of Toll-like receptor (TLR) signaling and in IFN-α production by dendritic cells. The ability of XBP1s to expand the capacity of the ER for protein folding (and ER calcium stores) enables it to mediate calcium-dependent inflammatory responses in human bronchial epithelial cells, which produce IL-8. (Inset) Assembly of a putative metabolic inflammasome or metaflammasome. This protein complex integrates pathogen and nutrient sensing with ER stress, inflammatory kinases, insulin action, and metabolic homeostasis. The eIF2α kinase PKR (double-stranded RNA-activated protein kinase) is a core component of the metaflammasome and interacts directly with several inflammatory kinases such as IKK and JNK, insulin receptor signaling components such as IRS1, and the translational machinery via eIF2α. Nutrients, inflammatory mediators, and ER stress regulate PKR activity.
Paper: Endoplasmic Reticulum Stress and the Inflammatory Basis of Metabolic Disease. Gökhan S. Hotamisligil. Cell. ;140(6):900-917. PMC2887297, Figure 1
Pathway figure: Endoplasmic Reticulum Stress and the Inflammatory Basis of Metabolic Disease
